MNXR176091: [dermatan sulfate]-L-iduronyl 2-Osulfotransferase

Reaction: adenosine 3',5'-bisphosphate + H(+) + Dermatan-sulfate-L-IdoA2S = 3'-phosphoadenylyl sulfate + DERMATAN-L-IDURONATE
Mass and charge balanced.
Compounds:
- adenosine 3',5'-bisphosphate (MNXM1103458; chebi:58343), C10H11N5O10P2, charge -4, SMILES NC1=NC=NC2=C1N=CN2[C@@H]1O[C@H](COP(=O)([O-])[O-])[C@@H](OP(=O)([O-])[O-])[C@H]1O
- H(+) (MNXM1; mnx:PROTON), H, charge 1, SMILES [H+]
- Dermatan-sulfate-L-IdoA2S (MNXM739880; seedM:cpd26951), C54H79N3O47S*3, charge -3, SMILES [*][NH2+][C@@H](CO[C@@H]1OC[C@@H](O[C@@H]2O[C@H](CO)[C@H](O)[C@H](O[C@@H]3O[C@H](CO)[C@H](O)[C@H](O[C@@H]4O[C@H](C(=O)[O-])[C@@H](O[C@@H]5O[C@H](CO)[C@H](O)[C@H](O[C@@H]6O[C@@H](C(=O)[O-])[C@@H](O[C@@H]7O[C@H](CO)[C@H](O)[C@H](OC8O[C@@H](C(=O)[O-])[C@@H](O[*])[C@H](O)[C@H]8O)[C@H]7NC(C)=O)[C@H](O)[C@H]6OS(=O)(=O)[O-])[C@H]5NC(C)=O)[C@H](O)[C@H]4O)[C@H]3O)[C@H]2O)[C@H](O)[C@H]1O)C([*])=O
- 3'-phosphoadenylyl sulfate (MNXM1104555; chebi:58339), C10H11N5O13P2S, charge -4, SMILES NC1=NC=NC2=C1N=CN2[C@@H]1O[C@H](COP(=O)([O-])OS(=O)(=O)[O-])[C@@H](OP(=O)([O-])[O-])[C@H]1O
- DERMATAN-L-IDURONATE (MNXM729677; seedM:cpd26849), C54H80N3O44*3, charge -2, SMILES [*][NH2+][C@@H](CO[C@@H]1OC[C@@H](O[C@@H]2O[C@H](CO)[C@H](O)[C@H](O[C@@H]3O[C@H](CO)[C@H](O)[C@H](O[C@@H]4O[C@@H](C(=O)[O-])[C@@H](O[C@@H]5O[C@H](CO)[C@H](O)[C@H](O[C@@H]6O[C@@H](C(=O)[O-])[C@@H](O[C@@H]7O[C@H](CO)[C@H](O)[C@H](O[C@@H]8O[C@@H](C(=O)[O-])[C@@H](O[*])[C@H](O)[C@H]8O)[C@H]7NC(C)=O)[C@H](O)[C@H]6O)[C@H]5NC(C)=O)[C@H](O)[C@H]4O)[C@H]3O)[C@H]2O)[C@H](O)[C@H]1O)C([*])=O
EC numbers: 2.8.2.-

The same reaction in each source database:
- ModelSEED rxn21948 ([dermatan sulfate]-L-iduronyl 2-Osulfotransferase; RXN-11561.c): 3-phosphoadenylylsulfate + DERMATAN-L-IDURONATE = Adenosine 3-5-bisphosphate + H+ + Dermatan-sulfate-L-IdoA2S
